Coenzyme A biosynthesis in Pyrobaculum islandicum (strain DSM 4184 / JCM 9189 / GEO3)

Class: Cofactor biosynthesis

Member: GTP-dependent dephospho-CoA kinase, gene Pisl_0494, UniProt A1RRU0, EC 2.7.1.237
  3'-dephospho-CoA + GTP = GDP + CoA + H(+) [RHEA:61156]
  Function: Catalyzes the GTP-dependent phosphorylation of the 3'-hydroxyl group of dephosphocoenzyme A to form coenzyme A (CoA).
  Evidence for the pathway: by sequence model
Member: 3-methyl-2-oxobutanoate hydroxymethyltransferase, gene panB (Pisl_1362), UniProt A1RU92, EC 2.1.2.11
  (6R)-5,10-methylene-5,6,7,8-tetrahydrofolate + 3-methyl-2-oxobutanoate + H2O = 2-dehydropantoate + (6S)-5,6,7,8-tetrahydrofolate [RHEA:11824]
  Cofactors: Mg(2+)
  Location: Cytoplasm
  Evidence for the pathway: by sequence model
